Pathway figure: KEGG NFKB Signalling Network with dysregulated mRNAs highlighted and their associated miRNAs included
Paper: The NF-κB signalling pathway in colorectal cancer: associations between dysregulated gene and miRNA expression. Martha L. Slattery, et al. J Cancer Res Clin Oncol. 2018;144(2):269-283. PMC5794831, Fig. 1
Possible Homo sapiens genes, matched automatically to the figure's text: MIR650, MIR583, ATM, LAT, BLNK, BCR, SYK, MIR203A, LYN, TRAF6, XIAP, MIR3923, TRADD, TRAF2, TRIM2, RIGI, LBP, CD14, TIRAP, MT-CO2, BTK, TLR4, CNTF, NGF, TRAF3, MIR934, LTA, LTB, LTBR, DAO, IL1B, C2, MIR378G

Caption: KEGG NF-κB Signalling Network with dysregulated mRNAs highlighted and their associated miRNAs included
